MNXR135161: UDP-N-acetyl-D-glucosamine:chitin 4-beta-N-acetylglucosaminyl-transferase

Reaction: UDP (MNXM1102128) = UDP-N-acetyl-alpha-D-glucosamine (MNXM1104529)
Not balanced or not checked.
Compounds:
- UDP (MNXM1102128; chebi:58223), C9H11N2O12P2, charge -3, SMILES O=C1C=CN([C@@H]2O[C@H](COP(=O)([O-])OP(=O)([O-])[O-])[C@@H](O)[C@H]2O)C(=O)N1
- UDP-N-acetyl-alpha-D-glucosamine (MNXM1104529; chebi:57705), C17H25N3O17P2, charge -2, SMILES CC(=O)N[C@H]1[C@@H](OP(=O)([O-])OP(=O)([O-])OC[C@H]2O[C@@H](N3C=CC(=O)NC3=O)[C@H](O)[C@@H]2O)O[C@H](CO)[C@@H](O)[C@@H]1O
EC numbers: 2.4.1.16 (chitin synthase)

The same reaction in each source database:
- ModelSEED rxn06153 (UDP-N-acetyl-D-glucosamine:chitin 4-beta-N-acetylglucosaminyl-transferase; 4-beta-N-acetylglucosaminyl-transferase; R02335; UDP-N-acetyl-D-glucosamine:chitin; UDP-N-acetyl-D-glucosamine:chitin 4-beta-N-acetylglucosaminyltransferase; chitin synthase; chitin synthetase; chitin-UDP N-acetylglucosaminyltransferase; chitin-uridine diphosphate acetylglucosaminyltransferase; trans-N-acetylglucosaminosylase): UDP-N-acetylglucosamine = UDP
